deregulation of cdk5 in alzheimers disease

Organism: Homo sapiens
Source: BioCarta (as imported by the Pathway Interaction Database) p35alzheimerspathway

Outcomes:
- apoptosis: positive regulators: P25/CDK5
- apoptosis: positive regulators: Tau (MAPT) {active}

Steps (the source gives no order; links and order are inferred where one step's product is used by another):

1. Complex assembly
Inputs: amyloid-beta [extracellular region] + amyloid-beta receptor
Outputs: Amyloid-beta/amyloid-beta receptor
Where:
  Amyloid-beta/amyloid-beta receptor = complex of amyloid-beta, amyloid-beta receptor
Leads to: step 2, step 3

2.
Inputs: GSK3-beta (GSK3B)
Outputs: GSK3-beta (GSK3B) {active}
Enzyme or catalyst: Amyloid-beta/amyloid-beta receptor
Leads to: step 10

3.
Inputs: calpain 1 (mu/I) large subunit (CAPN1)
Outputs: calpain 1 (mu/I) large subunit (CAPN1) {active}
Enzyme or catalyst: Amyloid-beta/amyloid-beta receptor

4. Transport
Inputs: calcium
Outputs: calcium [cytoplasm]
Positive regulators: the process response to toxin
Leads to: step 7, step 9, step 11

5. Transport
Inputs: calcium
Outputs: calcium [cytoplasm]
Positive regulators: the process response to stress
Leads to: step 7, step 9, step 11

6. Transport
Inputs: calcium
Outputs: calcium [cytoplasm]
Positive regulators: the process cellular response to starvation
Leads to: step 7, step 9, step 11

7.
Inputs: calpain 1 (mu/I) large subunit (CAPN1)
Outputs: calpain 1 (mu/I) large subunit (CAPN1) {active}
Enzyme or catalyst: calcium [cytoplasm]

8. Complex assembly
Inputs: P35/CDK5
Outputs: P25/CDK5 + P10
Enzyme or catalyst: Calpain1 {active}
Where:
  P35/CDK5 = complex of P35 (CDK5R1), CDK5
  P25/CDK5 = complex of CDK5, P25
Leads to: step 12, apoptosis

9.
Inputs: Tau (MAPT) {active}
Outputs: Tau (MAPT)
Enzyme or catalyst: PP2A (PPP2R5D) {active}
Inhibited by: calcium [cytoplasm]
Leads to: step 10, step 12

10.
Inputs: Tau (MAPT)
Outputs: Tau (MAPT) {active}
Enzyme or catalyst: GSK3-beta (GSK3B) {active}
Leads to: step 11

11.
Inputs: Tau (MAPT) {active}
Outputs: Tau (MAPT)
Enzyme or catalyst: PP2A (PPP2R5D) {active}
Inhibited by: calcium [cytoplasm]
Leads to: step 10, step 12

12.
Inputs: Tau (MAPT)
Outputs: Tau (MAPT) {active}
Enzyme or catalyst: P25/CDK5
Leads to: step 9, apoptosis

Genes (6): CAPN1, CDK5, CDK5R1, GSK3B, MAPT, PPP2R5D